A KEGG ortholog group

Pathways:
- Peroxisome (map04146)

Diseases:
- Charcot-Marie-Tooth disease (H00264)
- Mitochondrial DNA depletion syndrome (H00469)

This ortholog is protein Mpv17.
KEGG ortholog K13348
Symbol: MPV17

Genes in model organisms:
- Homo sapiens (human): MPV17, MPV17L2
- Mus musculus (house mouse): Mpv17, Mpv17l2
- Drosophila melanogaster (fruit fly): Mpv17, CG14777, CG14778, CG1662, CG32262, CG32263, CG5906
- Caenorhabditis elegans (nematode): T18D3.9, ZK470.1
- Saccharomyces cerevisiae (budding yeast): SYM1
- Arabidopsis thaliana (thale cress): AT1G52870, AT2G14860, AT2G42770, AT3G24570, AT4G03410, AT4G33905, AT5G19750, AT5G43140
- Rattus norvegicus (rat): Mpv17l2, Mpv17
- Danio rerio (zebrafish): mpv17, mpv17l2
- Schizosaccharomyces pombe (fission yeast): SPOM_SPAC3G6.05
- Oryza sativa japonica (Japanese rice): 4324427, 4327186, 4333336, 4352306

References:
- Zwacka RM et al. The glomerulosclerosis gene Mpv17 encodes a peroxisomal protein producing reactive oxygen species. EMBO J 13:5129-34 (1994) PMID:7957077
